A lipid-related gene of Arabidopsis thaliana (LIPID MAPS Proteome Database).

Function: Gibberellin-regulated protein that may function in hormonal controlled steps of development such as seed germination, flowering and seed maturation. {ECO:0000250}.
Ptm: Six disulfide bonds may be present. {ECO:0000250}.
Similarity: Belongs to the GASA family. {ECO:0000305}.
Subcellular Location: Secreted {ECO:0000250}.
GO process: gibberellic acid mediated signaling pathway (IEA)
GO component: extracellular region (IEA)
Domains: Gibberellin regulated protein

The entry described above is AT1G22690, gibberellin-regulated protein 9 (Arabidopsis thaliana).